Organism: Saccharomyces cerevisiae S288C
EC: 1.1.1.38
Location: Mitochondrion matrix
General function: Involved in oxidoreductase activity
Specific function: (S)-malate + NAD(+) = pyruvate + CO(2) + NADH

## Reactions
Pyruvic acid + Carbon dioxide + NADH + hydron <=> (S)-Malic acid + NAD
NADH + hydron + Oxalacetic acid <=> (S)-Malic acid + NAD
NAD + (S)-malate(2-) => NADH + Pyruvic acid + Carbon dioxide
NADP + (S)-malate(2-) => Pyruvic acid + Carbon dioxide + NADPH

## Pathways
Pyruvate metabolism (PW002447); Pyruvate metabolism (ec00620)

## Metabolites
NAD; NADH; Pyruvic acid; Oxalacetic acid; (S)-Malic acid; NAD(+); NADPH; NADP; hydron; Carbon dioxide

## Gene Ontology
Function: NAD or NADH binding; catalytic activity; malate dehydrogenase activity; binding; malic enzyme activity; nucleotide binding; ion binding; cation binding; metal ion binding; oxidoreductase activity; oxidoreductase activity, acting on CH-OH group of donors; oxidoreductase activity, acting on the CH-OH group of donors, NAD or NADP as acceptor
Process: organic acid metabolic process; oxoacid metabolic process; carboxylic acid metabolic process; metabolic process; dicarboxylic acid metabolic process; cellular metabolic process; malate metabolic process; oxidation reduction

## References
PMID 8196765, PMID 9603875, PMID 14562106, PMID 14576278

Protein: NAD-dependent malic enzyme, mitochondrial (MAE1, YKL029C, UniProt P36013); also called NAD-ME